MNXR163826: S-adenosyl-L-methionine:cyclo(L-Trp-L-Phe) N-methyltransferase

Reaction: (11S,14S)-Cyclo-(L-Trp-L-Phe) + S-adenosyl-L-methionine = S-adenosyl-L-homocysteine + H(+) + N-Methyl-cyclo(L-Trp-L-Phe)
Mass and charge balanced.
Compounds:
- (11S,14S)-Cyclo-(L-Trp-L-Phe) (MNXM100926; chebi:68230), C20H19N3O2, charge 0, SMILES O=C1N[C@@H](CC2=CNC3=C2C=CC=C3)C(=O)N[C@H]1CC1=CC=CC=C1
- S-adenosyl-L-methionine (MNXM1363767; chebi:59789), C15H23N6O5S, charge 1, SMILES C[S+](CC[C@H]([NH3+])C(=O)[O-])C[C@H]1O[C@@H](N2C=NC3=C2N=CN=C3N)[C@H](O)[C@@H]1O
- S-adenosyl-L-homocysteine (MNXM1102167; chebi:57856), C14H20N6O5S, charge 0, SMILES NC1=NC=NC2=C1N=CN2[C@@H]1O[C@H](CSCC[C@H]([NH3+])C(=O)[O-])[C@@H](O)[C@H]1O
- H(+) (MNXM1; mnx:PROTON), H, charge 1, SMILES [H+]
- N-Methyl-cyclo(L-Trp-L-Phe) (MNXM814745; keggC:C22143), C21H21N3O2, charge 0, SMILES CN1C(=O)[C@H](CC2=CNC3=CC=CC=C23)NC(=O)[C@@H]1CC1=CC=CC=C1
EC numbers: 2.1.1.-

The same reaction in each source database:
- KEGG R12414 (S-adenosyl-L-methionine:cyclo(L-Trp-L-Phe) N-methyltransferase): Cyclo(L-Trp-L-Phe) + S-Adenosyl-L-methionine <=> N-Methyl-cyclo(L-Trp-L-Phe) + S-Adenosyl-L-homocysteine
